Methomyl
Carassius auratus, Comparative Toxicogenomics Database, MeSH D008724

Methomyl results in decreased activity of protein:
- ACHE (PMID 16461013)
